Organism: Pseudomonas aeruginosa PAO1
Location: Unknown
General function: metabolic process
Specific function: carbon-sulfur lyase activity

Protein: hypothetical protein (PA5465)